MNXR200182: 3-hydroxyacyl-[acyl-carrier-protein] dehydratase

Reaction: (2E)-pent-2-enoyl-[TcsA polyketide synthase] + H2O = (3R)-3-hydroxypentanoyl-[TcsA polyketide synthase]
Mass and charge balanced.
EC numbers: 4.2.1.59 (3-hydroxyacyl-[acyl-carrier-protein] dehydratase)

The same reaction in each source database:
- MetaCyc RXN-23643: (3R)-3-hydroxypentanoyl-[TcsA polyketide synthase] => (2E)-pent-2-enoyl-[TcsA polyketide synthase] + H2O
